ABC transporter ATP-binding protein uup (uup, b0949, UniProt P43672)

Organism: Escherichia coli K-12 MG1655
EC: 3.6.1.-
Location: Cytoplasmic
General function: Involved in nucleotide binding

Gene Ontology
Function: adenyl nucleotide binding; adenyl ribonucleotide binding; ATP binding; ATPase activity; binding; catalytic activity; hydrolase activity; hydrolase activity, acting on acid anhydrides; hydrolase activity, acting on acid anhydrides, in phosphorus-containing anhydrides; nucleoside binding; nucleoside-triphosphatase activity; nucleotide binding; purine nucleoside binding; pyrophosphatase activity

References
PMID 9278503, PMID 16738553, PMID 7751275, PMID 8905232, PMID 9139905